Organism: Homo sapiens
Source: DIANA-TarBase

Experimentally supported targets (73):
MLH1, ATXN1L, ARID5B, SHOC2, GBA2, GSE1, ATP6V1A, LIN52, CLIC1, TRIO, KIAA0232, DYNC1H1, CTCF, NR3C1, MAP2, MTFR1L, HEXB, MAGED2, SLC16A6, STK24, BET1, SEC24B, PARD6B, PUM1, PRNP,
EMC4, IRX2, ATP23, ZSCAN12, RAB12, KLHL9, XIAP, HLA-E, PBX3, FAT1, H4C4, CACUL1, RAB5B, FAM135A, RRM2B, GNPTAB, LCMT2, MBP, ISL1, ATRNL1, ZBTB20, RIF1, ZNFX1, NCOA1, MYO5A,
PCNP, VPS13C, TNS3, SNX9, STAU2, SUB1, ANKRD17, EFNA5, FLRT3, HNF1B, RBM18, YTHDF3, IFNAR2, ELF2, EMSY, IKBKB, PPP1R14B, CELF2, AASS, XPO7, SETD5, NDST2, ABHD2

microRNA: hsa-miR-219a-5p
